# Terephthalate + H2O <=> Benzoate + Carbonic acid
KEGG reaction R07835

Equation:
Terephthalate + H2O <=> Benzoate + Carbonic acid

Compounds:
- H2O (C00001, H2O)
- Benzoate (C00180, C7H6O2)
- Carbonic acid (C01353, H2CO3)
- Terephthalate (C06337, C8H6O4)

Substrate-product pairs:
- Benzoate / Terephthalate (RC00391)

Pathways:
- Aminobenzoate degradation (map00627)
- Microbial metabolism in diverse environments (map01120)

Comment:
- terephthalate decarboxylase
